Curated chemical-gene interactions, Comparative Toxicogenomics Database
Organism: Mus musculus

Interactions in context:
- the compound binds to and results in increased activity of NR1I2 protein (PMID 33049310)
- the compound binds to and results in increased activity of PPARG protein (PMID 33049310)

Compound: dodecylamine (MeSH C003935)
